1,6-anhydro-N-acetylmuramate degradation in Xanthomonas campestris pv. campestris (strain 8004)

Class: Amino-sugar metabolism

Member: Anhydro-N-acetylmuramic acid kinase, gene anmK (XC_3927), UniProt Q4UPQ7, EC 2.7.1.170
  1,6-anhydro-N-acetyl-beta-muramate + ATP + H2O = N-acetyl-D-muramate 6-phosphate + ADP + H(+) [RHEA:24952]
  Evidence for the pathway: by sequence model
